peptide 5F
Homo sapiens, Comparative Toxicogenomics Database, MeSH C431648

Interactions in context:
- peptide 5F inhibits the reaction [cobaltous chloride results in increased expression of HIF1A protein] (PMID 22537771)
- peptide 5F inhibits the reaction [Oxygen deficiency results in increased expression of HIF1A protein] (PMID 22537771)
